One subsystem of Ankrah2021 - Genome scale metabolic model of Drosophila gut microbe Lactobacillus brevis (BioModels MODEL2002040005), a genome-scale metabolic model of Levilactobacillus brevis: 9 reactions and 6 genes.

reaction | equation | compartment | EC | gene rule | PMID
GLYO | Glycine + O2 -> Dehydroglycine + Hydrogen peroxide + H+ | cytoplasm | 1.4.3.19 | LbDm2_0201 | -
Hydroxymethylpyrimidine kinase (ATP) | 4-Amino-5-hydroxymethyl-2-methylpyrimidine + ATP -> 4-Amino-2-methyl-5-phosphomethylpyrimidine + ADP + H+ | cytoplasm | 2.7.1.49 | LbDm2_1649 | -
Phosphomethylpyrimidine kinase | 4-Amino-2-methyl-5-phosphomethylpyrimidine + ATP -> 2-Methyl-4-amino-5-hydroxymethylpyrimidine diphosphate + ADP | cytoplasm | 2.7.4.7 | LbDm2_1649 | -
Thiamine-phosphate diphosphorylase | 2-Methyl-4-amino-5-hydroxymethylpyrimidine diphosphate + 4-Methyl-5-(2-phosphoethyl)-thiazole + H+ -> Diphosphate + Thiamin monophosphate | cytoplasm | 2.5.1.3 | LbDm2_1648 | -
TMPKr | ATP + Thiamin monophosphate <-> ADP + Thiamine diphosphate | cytoplasm | 2.7.4.16 | - | -
Thiamin pyrophosphatase | H2O + Thiamine diphosphate -> H+ + Phosphate + Thiamin monophosphate | cytoplasm | 3.6.1.- | LbDm2_0326 | -
Thiamin phosphatase | H2O + Thiamin monophosphate -> Phosphate + Thiamin | cytoplasm | 3.1.3.100 | LbDm2_0326 | -
Thiamine diphosphokinase | ATP + Thiamin -> AMP + H+ + Thiamine diphosphate | cytoplasm | 2.7.6.2 | LbDm2_0324 | -
Hydroxyethylthiazole kinase | 4-Methyl-5-(2-hydroxyethyl)-thiazole + ATP -> 4-Methyl-5-(2-phosphoethyl)-thiazole + ADP + H+ | cytoplasm | 2.7.1.50 | LbDm2_1650 | -

Genes: LbDm2_0201, LbDm2_1649, LbDm2_1648, LbDm2_1650, LbDm2_0326, LbDm2_0324

Subsystem: Vitamin B1 (thiamine) biosynthesis